Pathway figure: Regulation of glycolysis and fatty acid synthesis
Paper: Sugar and fat – that's where it's at: metabolic changes in tumors. Christian D Young, et al. Breast Cancer Res. 2008;10(1):202-202. PMC2374962, F2
Candidate Homo sapiens genes, from OCR of the figure and alias matching: FASN, CPT1A, TIGAR, SCO2

Caption: Regulation of glycolysis and fatty acid synthesis. The regulation of glycolysis and metabolism is far too complicated for one figure, but some of the key players described in the text are pictured. Akt promotes plasma membrane association of the glucose transporter, GLUT1, which transports glucose into the cell; it activates hexokinase (HK) association with the mitochondria; and it phosphorylates ATP citrate lyase (ACL), stimulating its activity of cleaving citrate to form oxaloacetate (OAA) and acetyl-coenzyme A (Ac-CoA), with downstream activation of fatty acid (FA) synthesis, which requires fatty acid synthase (FASN) and nicotinamide adenine dinucleotide phosphate (NADPH). Akt also inhibits fatty acid β-oxidation (β ox) via inhibition of carnitine palmitoyltransferase (CPT)1A, which imports fatty acids for mitochondrial β-oxidation. 2,4-Dienoyl-coenzyme A reductase (DecR1) is a β-oxidation enzyme, and its expression is often decreased in breast cancer. Impaired oxidative phosphorylation (Ox/Phos) leads to Akt activation. HK association with the mitochondria promotes phosphorylation of glucose to form glucose-6-phosphate, which can be metabolized via either glycolysis or the pentose phosphate pathway (PPP). Low levels of nutrients (such as high levels of AMP and low levels of ATP) cause activation of AMP-activated protein kinase (AMPK), which inhibits fatty acid synthesis and promotes fatty acid β-oxidation, and also phosphorylates/activates p53. p53 can inhibit glycolysis by inhibition of phosphoglycerate mutase (PGM) and can also arrest the cell cycle. However, p53 is commonly mutated in cancer cells, leading to a lack of cell cycle arrest and lack of PGM inhibition, as well as decreased expression of two p53 targets: TP53-induced glycolysis and apoptosis regulator (TIGAR) and synthesis of cytochrome oxidase (SCO)2. This drives glycolysis by disfavoring oxidative phosphorylation and PPP. Hypoxia and/or oncogenes can activate hypoxia inducible factor (HIF), which can drive transcription of nearly all glycolysis-related enzymes (most not depicted), including pyruvate kinase (PK) and lactate dehydrogenase (LDH). Some oncogenes can activate PK and LDH independently of hypoxia and HIF.
